PNLIP (Homo sapiens): relations recorded in Recon X
The pairs below are inferred automatically from reactions and complexes. Any citations are for those, not for the pair itself.

PNLIP catalyses a step that precedes the step catalysed by SLC27A4 [PMID 9, 2009, 1379598, 1783385, 2753032, 3304425 and 4 more].
PNLIP controls consumption of triglyceride [PMID 1379598, 1783385, 2066663, 2318975, 2753032, 3304425 and 9 more].
PNLIP controls production of diglyceride [PMID 1379598, 1783385, 2066663, 2318975, 2753032, 3304425 and 8 more].